Organism: Archaeoglobus fulgidus (strain ATCC 49558 / DSM 4304 / JCM 9628 / NBRC 100126 / VC-16)

Member: tRNA-guanine(15) transglycosylase, gene tgtA (AF_0588), UniProt O29667, EC 2.4.2.48
  guanosine(15) in tRNA + 7-cyano-7-carbaguanine = 7-cyano-7-carbaguanosine(15) in tRNA + guanine [RHEA:43164]
  Cofactors: Zn(2+)
  Function: Exchanges the guanine residue with 7-cyano-7-deazaguanine (preQ0) at position 15 in the dihydrouridine loop (D-loop) of archaeal tRNAs.
  Evidence for the pathway: by sequence model

Pathway: archaeosine-tRNA biosynthesis (trna modification) in Archaeoglobus fulgidus (strain ATCC 49558 / DSM 4304 / JCM 9628 / NBRC 100126 / VC-16).
